Organism: Homo sapiens

Regulation collected from pathway and interaction resources:
PYCARD (Apoptosis-associated speck-like protein containing a CARD) activates [this gene product] [HINT, HPRD, InnateDB, IntAct, KEGG, Lit-BM-17, SPIKE, Wang; PMID 11967258, 14634131, 16585594, 19337385, 21385879, 24630722, 25605870, 31421660, 33420033, 34589402, 12019269, 12191486, 24803432, 26121674]
RIPK2 (Receptor-interacting serine/threonine-protein kinase 2) acts on [this gene product] [DOMINO, HINT, HPRD, InnateDB, Macrophage, PhosphoPoint, SPIKE; PMID 9705938, 11051551, 11536016, 14634131, 15039421, 16585594, 10329646, 12459189]
CARD17P (Putative caspase recruitment domain-containing protein 17P) inhibits [this gene product] [DIP, HPRD, Macrophage; PMID 27043298, 15383541, 11051551, 11432859, 11536016]
CARD18 (Caspase recruitment domain-containing protein 18) inhibits [this gene product] [DIP, IntAct, Macrophage, SPIKE; PMID 27043298, 11051551, 11432859, 11536016, 15383541]
NLRP1 (NACHT, LRR and PYD domains-containing protein 1) activates [this gene product] [HINT, HPRD, InnateDB, IntAct, Macrophage, Wang; PMID 17418785, 18511561, 15107016, 21252346, 12191486]
COP1 (E3 ubiquitin-protein ligase COP1) inhibits [this gene product] [KEGG, Macrophage; PMID 11051551, 11432859, 11536016, 15383541]
PAK1 (Serine/threonine-protein kinase PAK 1) activates [this gene product] [HPRD, HPRD-phos, InnateDB, PhosphoPoint, PhosphoSite, REACH, Sparser, Wang, iPTMnet; PMID 15561713, 30349539, 33453207, 33627128]
CARD8 (Caspase recruitment domain-containing protein 8) inhibits [this gene product] [HINT, HPRD, InnateDB, SPIKE, Wang; PMID 11821383, 19337385, 15030775]
CASP4 (Caspase-4) activates [this gene product] [Macrophage, Wang; PMID 12843244, 9039262, 9491891]
NOD1 (Nucleotide-binding oligomerization domain-containing protein 1) activates [this gene product] [HPRD, Macrophage, Wang; PMID 10329646, 12459189, 9705938]
CARD16 (Caspase recruitment domain-containing protein 16) inhibits [this gene product] [HPRD, InnateDB, KEGG, SPIKE; PMID 11432859, 11536016]
STAT1 (Signal transducer and activator of transcription 1-alpha/beta) activates [this gene product] [SPIKE, Wang; PMID 17085014, 17339457]
CASP12 (Inactive caspase-12) inhibits [this gene product] [KEGG, Macrophage; PMID 16625199]
[this gene product]+CASP5+NLRP1+PYCARD complex activates [this gene product] [SPIKE; PMID 12191486]
CDK11B (Cyclin-dependent kinase 11B) acts on [this gene product] [HPRD, PhosphoPoint; PMID 9632733]
EGFR (Epidermal growth factor receptor) acts on [this gene product] [HPRD, InnateDB, PhosphoPoint; PMID 11226410]
MYC (Myc proto-oncogene protein) inhibits [this gene product] [SPIKE; PMID 17093053]
PYDC1 (Pyrin domain-containing protein 1) inhibits [this gene product] [Macrophage; PMID 12656673]
RNF31 (E3 ubiquitin-protein ligase RNF31) activates [this gene product] [SIGNOR; PMID 32122970]
SERPINB9 (Serpin B9) inhibits [this gene product] [Macrophage, SPIKE; PMID 10477277]
TP53 (Cellular tumor antigen p53) activates [this gene product] [SPIKE, Wang; PMID 18431400]
Signalling regulators without a cited paper, each activates [this gene product]: CASP8, CES2 [KEGG]; CYCS, MAPK8 [Cui2007, Wang]; LEP, NLRP6, TXLNG [Wang]; MEFV+PYCARD, NLRC4+PYCARD, NLRP12+PYCARD, NLRP1+PYCARD, NLRP3+PYCARD, RAC1 [KEGG-MEDICUS]
TP53 (Cellular tumor antigen p53) induces transcription of [this gene product] [DoRothEA-A, DoRothEA-reviews, ExTRI, HTRI, HTRIdb, IntAct, JASPAR, RegNetwork, TFactS, TRED, TRRUST, DoRothEA confidence A; PMID 11278253, 12459463, 15580302, 16135520, 21943362]
ETS1 (Protein C-ets-1) induces transcription of [this gene product] [ExTRI, NTNU.Curated, TRRUST, DoRothEA confidence D; PMID 16103071]
hsa-miR-370-3p targets the mRNA of [this gene product] [miRTarBase; PMID 36735415]
Phosphorylation at Ser376 by PAK1 [HPRD, KEA, PhosphoSite, REACH, Sparser; PMID 15561713, 30349539, 33453207, 33627128]
Binding partners, no direction known: ATXN3 [HPRD, SPIKE; PMID 9535906, 16713569]; [this gene product] [DIP, HINT, HPRD, InnateDB, Lit-BM-17; PMID 27043298, 14634131, 15296730, 16274992, 16511067, 16682620, 18590738, 19117953, 20656488, 29648825, 29891674, 32109412, 32553275, 33420033, 8035875, 8700869, 9190289, 9987822, 12459189, 7721861, 11051551, 11432859, 24630722]; NLRP3 [InnateDB, Macrophage; PMID 15030775, 16037825, 21385879, 11821383, 15190255, 16407888, 17382568, 17470531]; NOD2 [HINT, InnateDB; PMID 15107016, 18511561]; PLA2G4A [HPRD, InnateDB; PMID 9875225]; VAC14 [HuRI, IntAct; PMID 25416956, 29892012]

Intercellular roles and location: intracellular, plasma membrane, receptor
NetPath pathways: Androgen receptor (AR)

Target: CASP1
Identifier: P29466
Protein name: Caspase-1